One subsystem of Smallbone2013 - Yeast metabolic model with linlog rate law (BioModels BIOMD0000000471), a genome-scale metabolic model of Saccharomyces cerevisiae S288C: 4 reactions.
The model assigns no subsystems; reactions are grouped by the KEGG pathway of their KEGG reaction, so a group may be only a fragment of its pathway.

1. hydroxymethylglutaryl CoA synthase
   acetoacetyl-CoA + acetyl-CoA ⇌ 3-hydroxy-3-methylglutaryl-CoA + coenzyme A  (cell)
   KEGG R01978

2. isoleucine transaminase
   (S)-3-methyl-2-oxopentanoate + L-glutamate ⇌ 2-oxoglutarate + L-isoleucine  (cell)
   KEGG R02199

3. leucine transaminase
   4-methyl-2-oxopentanoate + L-glutamate ⇌ 2-oxoglutarate + L-leucine  (cell)
   KEGG R01090

4. valine transaminase
   3-methyl-2-oxobutanoate + L-glutamate ⇌ 2-oxoglutarate + L-valine  (cell)
   KEGG R01214

Subsystem: Valine, leucine and isoleucine degradation